ESF1 (Homo sapiens): relations recorded in Comparative Toxicogenomics Database

ESF1 is affected by 17beta-estradiol [PMID 31614463]; 2,3,7,8-tetrachlorodibenzodioxine [PMID 20106945, 32109520]; FR900359 [PMID 37730182]; N(alpha)-methyl-L-tryptophan [PMID 31054353]; Resveratrol [PMID 23557933]; aflatoxin M1 [PMID 30928695]; all-trans-retinoic acid [PMID 33167477]; aristolochic acid A [PMID 33212167]; benzo[a]pyrene [PMID 22316170]; bortezomib [PMID 20977926]; caffeine [PMID 35688186]; coumarin [PMID 35688186]; crocidolite asbestos [PMID 18687144]; cyclosporin A [PMID 20106945]; dicrotophos [PMID 28302478]; ethyl methanesulfonate [PMID 23649840]; formaldehyde [PMID 20655997]; hexadecanoic acid [PMID 28073184]; leflunomide [PMID 28988120]; nickel sulfate [PMID 22714537]; perfluorooctane-1-sulfonic acid [PMID 27153767]; ribonucleotide; sodium arsenite [PMID 22714537]; sunitinib [PMID 31533062]; testosterone enanthate [PMID 17440010].
ESF1 is affected by thimerosal [PMID 27188386]; valproic acid [PMID 23179753]; vorinostat [PMID 27188386].